Candidate Homo sapiens genes, from OCR of the figure and alias matching: TRPV1, NGF, PIK3CA, PIK3CB, PIK3CD, PIK3CG, PIK3R3, PIK3R4, PIK3R5, PIK3R6, PIK3R1, PIK3R2, JAK1, JAK2, JAK3, TYK2, MAP3K7, NR2C2, LONP1

Caption: Activation of TRPV1 in sensory nerves by NGF. TRPV1 is expressed by sensory afferents that have cell bodies in vagus nerve, trigeminal ganglia, and dorsal root ganglia. TRPV1 activation initiates downstream signaling of three major pathways including PI3K, TAK-1, and JAK signaling pathways. TRPV1 activation is required for release of neuropeptides such as SP and CGRP. Abbreviations: TRPV1, transient receptor potential vanilloid; PI3K, phosphatidylinositol-3-kinase; TAK-1, transforming growth factor-activated kinase 1; JAK, Janus kinase; SP, substance P; CGRP, calcitonin gene-related peptide. Created in BioRender. Garajova, I. (2024). https://BioRender.com/z29w911 (accessed on 11 December 2024)
Paper: Targeting Perineural Invasion in Pancreatic Cancer. Ingrid Garajová, et al. Cancers (Basel). 2024 Dec;16(24). PMC11674953, F4
Pathway figure: Activation of TRPV1 in sensory nerves by NGF
